2-methylphenanthrene
Rattus norvegicus, Comparative Toxicogenomics Database, MeSH C109834

2-methylphenanthrene binds to protein:
- Ahr (PMID 17941746)

2-methylphenanthrene results in increased activity of protein:
- Ahr (PMID 17941746)

2-methylphenanthrene results in increased phosphorylation of protein:
- Tp53 (PMID 17941746)

Interactions in context:
- [2-methylphenanthrene results in increased activity of AHR protein] which results in increased expression of CYP1A1 mRNA (PMID 17941746)
- 2-methylphenanthrene inhibits the reaction [Metribolone binds to AR protein] (PMID 3695475)
